Lipopolysaccharide biosynthesis in Escherichia coli O9:H4 (strain HS)

Class: Bacterial outer membrane biogenesis

Member: Bifunctional polymyxin resistance protein ArnA, gene arnA (EcHS_A2400), UniProt A8A2C2, EC 2.1.2.13, 1.1.1.305
  UDP-alpha-D-glucuronate + NAD(+) = UDP-beta-L-threo-pentopyranos-4-ulose + CO2 + NADH [RHEA:24702]
  UDP-4-amino-4-deoxy-beta-L-arabinose + (6R)-10-formyltetrahydrofolate = UDP-4-deoxy-4-formamido-beta-L-arabinose + (6S)-5,6,7,8-tetrahydrofolate + H(+) [RHEA:24706]
  Function: Bifunctional enzyme that catalyzes the oxidative decarboxylation of UDP-glucuronic acid (UDP-GlcUA) to UDP-4-keto-arabinose (UDP-Ara4O) and the addition of a formyl group to UDP-4-amino-4-deoxy-L-arabinose (UDP-L-Ara4N) to form UDP-L-4-formamido-arabinose (UDP-L-Ara4FN). The modified arabinose is attached to lipid A and is required for resistance to polymyxin and cationic antimicrobial peptides.
  Evidence for the pathway: by sequence model
Member: UDP-4-amino-4-deoxy-L-arabinose--oxoglutarate aminotransferase, gene arnB (EcHS_A2398), UniProt A8A2C0, EC 2.6.1.87
  UDP-4-amino-4-deoxy-beta-L-arabinose + 2-oxoglutarate = UDP-beta-L-threo-pentopyranos-4-ulose + L-glutamate [RHEA:24710]
  Cofactors: pyridoxal 5'-phosphate
  Evidence for the pathway: by sequence model
Member: Undecaprenyl-phosphate 4-deoxy-4-formamido-L-arabinose transferase, gene arnC (EcHS_A2399), UniProt A8A2C1, EC 2.4.2.53
  UDP-4-deoxy-4-formamido-beta-L-arabinose + di-trans,octa-cis-undecaprenyl phosphate = 4-deoxy-4-formamido-alpha-L-arabinopyranosyl di-trans,octa-cis-undecaprenyl phosphate + UDP [RHEA:27722]
  Location: Cell inner membrane; Multi-pass membrane protein
  Function: Catalyzes the transfer of 4-deoxy-4-formamido-L-arabinose from UDP to undecaprenyl phosphate. The modified arabinose is attached to lipid A and is required for resistance to polymyxin and cationic antimicrobial peptides.
  Evidence for the pathway: by sequence model
Member: Probable 4-deoxy-4-formamido-L-arabinose-phosphoundecaprenol deformylase ArnD, gene arnD (EcHS_A2401), UniProt A8A2C3, EC 3.5.1.n3
  4-deoxy-4-formamido-alpha-L-arabinopyranosyl di-trans,octa-cis-undecaprenyl phosphate + H2O = 4-amino-4-deoxy-alpha-L-arabinopyranosyl di-trans,octa-cis-undecaprenyl phosphate + formate [RHEA:27734]
  Evidence for the pathway: by sequence model
Member: Probable 4-amino-4-deoxy-L-arabinose-phosphoundecaprenol flippase subunit ArnE, gene arnE (EcHS_A2403), UniProt A8A2C5
  Location: Cell inner membrane; Multi-pass membrane protein
  Function: Translocates 4-amino-4-deoxy-L-arabinose-phosphoundecaprenol (alpha-L-Ara4N-phosphoundecaprenol) from the cytoplasmic to the periplasmic side of the inner membrane.
  Evidence for the pathway: by sequence model
Member: Probable 4-amino-4-deoxy-L-arabinose-phosphoundecaprenol flippase subunit ArnF, gene arnF (EcHS_A2404), UniProt A8A2C6
  Location: Cell inner membrane; Multi-pass membrane protein
  Function: Translocates 4-amino-4-deoxy-L-arabinose-phosphoundecaprenol (alpha-L-Ara4N-phosphoundecaprenol) from the cytoplasmic to the periplasmic side of the inner membrane.
  Evidence for the pathway: by sequence model
Member: 2-dehydro-3-deoxyphosphooctonate aldolase, gene kdsA (EcHS_A1320), UniProt A7ZZF1, EC 2.5.1.55
  D-arabinose 5-phosphate + phosphoenolpyruvate + H2O = 3-deoxy-alpha-D-manno-2-octulosonate-8-phosphate + phosphate [RHEA:14053]
  Location: Cytoplasm
  Evidence for the pathway: by sequence model
Member: 3-deoxy-manno-octulosonate cytidylyltransferase, gene kdsB (EcHS_A1025), UniProt A7ZYM0, EC 2.7.7.38
  3-deoxy-alpha-D-manno-oct-2-ulosonate + CTP = CMP-3-deoxy-beta-D-manno-octulosonate + diphosphate [RHEA:23448]
  Location: Cytoplasm
  Function: Activates KDO (a required 8-carbon sugar) for incorporation into bacterial lipopolysaccharide in Gram-negative bacteria.
  Evidence for the pathway: by sequence model
